Pathway: N-acetylmuramate degradation
Organism: Escherichia fergusonii (strain ATCC 35469 / DSM 13698 / CCUG 18766 / IAM 14443 / JCM 21226 / LMG 7866 / NBRC 102419 / NCTC 12128 / CDC 0568-73)

Class: Amino-sugar metabolism

Member: N-acetylmuramic acid 6-phosphate etherase, gene murQ (EFER_0744), UniProt B7LKK7, EC 4.2.1.126
  N-acetyl-D-muramate 6-phosphate + H2O = N-acetyl-D-glucosamine 6-phosphate + (R)-lactate [RHEA:26410]
  Evidence for the pathway: by sequence model
Regulator: HTH-type transcriptional regulator MurR, gene murR (EFER_0745), UniProt B7LKK8
  Function: Represses the expression of the murPQ operon involved in the uptake and degradation of N-acetylmuramic acid (MurNAc). Binds to two adjacent inverted repeats within the operator region. MurNAc 6-phosphate, the substrate of MurQ, is the specific inducer that weakens binding of MurR to the operator.
